ArgR regulon
Streptococcus agalactiae 2603V/R, RegPrecise 3

Biological process: Arginine biosynthesis; Arginine degradation
Effector: Arginine
Regulator family: ArgR
Regulator locus tag: SAG2160, SAG2102, SAG0500
Regulog: ArgR - Streptococcaceae
Regulator type: Transcription factor
Regulation mode: repressor, activator
Size: 10 genes in 4 operons
Method: comparative genomics reconstruction; positions are relative to the first gene's start codon

Regulated operons:
- arcA-yaaT-arcB-arcD-arcC. Site: TTTCTATAAATTTAAATT at -162 (score 4.5). Genes: arcA (SAG2163): Arginine deiminase (EC 3.5.3.6); yaaT (SAG2164): Acetyltransferase (EC 2.3.1.-); arcB (SAG2165): Ornithine carbamoyltransferase (EC 2.1.3.3); arcD (SAG2166): Arginine/ornithine antiporter; arcC (SAG2167): Carbamate kinase (EC 2.7.2.2).
- argG-argH. Sites: TAGAAATAAATATACTAA at -106 (score 4.4); AGTGTATAATATTACAAA at -45 (score 5.1). Genes: argG (SAG0125): Argininosuccinate synthase (EC 6.3.4.5); argH (SAG0126): Argininosuccinate lyase (EC 4.3.2.1).
- artQ-artM. Sites: TATATCTAAATATACAGT at -110 (score 4.6); ATAGAATAAAAACAAAAA at -89 (score 4.5). Genes: artQ (SAG0491): Arginine ABC transporter, permease protein; artM (SAG0492): Arginine ABC transporter, ATP-binding protein.
- artP. Site: TATGTATAAAGATGATTT at -54 (score 4.2). Genes: artP (SAG1431): Arginine ABC transporter, substrate-binding protein.
